# homeobox protein aristaless-related
KEGG ortholog K09452
Symbol: ARX

Diseases
  Lissencephaly (H00268)
  X-linked intellectual developmental disorder (H00480)
  Early infantile epileptic encephalopathy (H00606)
  West syndrome (H01460)
  Proud syndrome (H01919)
  Partington syndrome (H01920)

Functional classification
  KEGG Orthology (KO) > Brite Hierarchies > Protein families: genetic information processing > Transcription factors
  Transcription factors > Eukaryotic type > Helix-turn-helix > Homeo domain Paired-related

Genes in model organisms
  Homo sapiens (human): ARX
  Mus musculus (house mouse): Arx
  Drosophila melanogaster (fruit fly): al
  Caenorhabditis elegans (nematode): alr-1
  Rattus norvegicus (rat): Arx
  Danio rerio (zebrafish): arxb, arxa

References
  Gecz J et al. ARX: a gene for all seasons. Curr Opin Genet Dev 16:308-16 (2006) doi:10.1016/j.gde.2006.04.003
  Schneitz K et al. Molecular genetics of aristaless, a prd-type homeo box gene involved in the morphogenesis of proximal and distal pattern elements in a subset of appendages in Drosophila. Genes Dev 7:114-29 (1993) PMID:8093690
